RHEA:29063: formate dehydrogenase-N

Enzyme classification: EC 1.17.5.3, formate dehydrogenase-N
Equation: a menaquinone + formate + H(+) = a menaquinol + CO2
Participants:
- a menaquinone: POLYMER:9537; formula C11H8O2(C5H8)n, charge (0)(0)n; polymer of CHEBI:16374
- formate: CHEBI:15740; formula CHO2, charge -1; SMILES O=C[O-]
- H(+) [hydron]: CHEBI:15378; formula H, charge 1; SMILES [H+]
- a menaquinol: POLYMER:9539; formula C11H10O2(C5H8)n, charge (0)(0)n; polymer of CHEBI:18151
- CO2 [carbon dioxide]: CHEBI:16526; formula CO2, charge 0; SMILES O=C=O
Status: approved, chemically balanced.
Gene Ontology function: GO:0036397 formate dehydrogenase (quinone) activity
Cross-references: EcoCyc FORMATEDEHYDROG-RXN; MetaCyc FORMATEDEHYDROG-RXN
Specific form of: a quinone + formate + H(+) = a quinol + CO2 (RHEA:48592)
General form of 1 reaction(s):
- menaquinone-8 + formate + H(+) = menaquinol-8 + CO2 (RHEA:29067)

Enzymes curated in Swiss-Prot (2 proteins, 1 organisms):
- Bacillus subtilis (strain 168): forC, Formate dehydrogenase catalytic subunit ForC (O34720; experimental; PMID:34748728); fdhE, Formate dehydrogenase catalytic subunit FdhE (Q795Y4; experimental; PMID:34748728)

Literature: PMID:11884747
